Latent transforming growth factor beta1 activation leads to pulmonary fibrosis
Organism: Homo sapiens. WikiPathways WP5688.
Classified as: respiratory system disease pathway; pulmonary fibrosis; epithelial cell

Molecular Adverse Outcome Pathway for AOP 241, "Latent Transforming Growth Factor beta1 activation leads to pulmonary fibrosis". Key Event nodes and the relationships between them are from AOP-Wiki RDF 97191db (2026-08-01); the green pathway nodes are the molecular pathways mapped to each Key Event and approved in the molAOP Builder (snapshot 2026-08-13).

Steps of the pathway (the order is not curated; it follows the arrows of the diagram):
1. KE1468: Activation, Latent Transforming Growth Factor Beta 1 -- [TGF-beta receptor signaling]
2. KE1468: Activation, Latent Transforming Growth Factor Beta 1 leads to KE1469: Activation, Transforming Growth Factor beta pathway
3. KE1469: Activation, Transforming Growth Factor beta pathway -- [TGF-beta receptor signaling]
4. KE1469: Activation, Transforming Growth Factor beta pathway leads to KE1457: Epithelial Mesenchymal Transition
5. KE1469: Activation, Transforming Growth Factor beta pathway leads to KE1456: Increase, Differentiation of fibroblasts
6. KE1457: Epithelial Mesenchymal Transition -- [Hallmark of cancer: metastasis and epithelial-to- mesenchymal transition]
7. KE1457: Epithelial Mesenchymal Transition leads to KE68: Increase, Collagen accumulation
8. KE68: Increase, Collagen accumulation -- [Lung fibrosis]
9. KE68: Increase, Collagen accumulation -- [Type I collagen synthesis in the context of osteogenesis imperfecta]
10. KE68: Increase, Collagen accumulation -- [Metabolic pathways of fibroblasts]
11. KE68: Increase, Collagen accumulation leads to KE1458: Pulmonary fibrosis
12. KE1458: Pulmonary fibrosis -- [Lung fibrosis]
13. KE1456: Increase, Differentiation of fibroblasts -- [Lung fibrosis]
14. KE1456: Increase, Differentiation of fibroblasts leads to KE68: Increase, Collagen accumulation

Linked pathways: Metabolic pathways of fibroblasts; TGF-beta receptor signaling; Lung fibrosis; Hallmark of cancer: metastasis and epithelial-to- mesenchymal transition; Type I collagen synthesis in the context of osteogenesis imperfecta
Notes on components:
- [Metabolic pathways of fibroblasts]: molAOP Builder mapping: medium confidence, other connection; assessment relationship=bidirectional, basis=likely, specificity=includes, coverage=minor; approved 2026-07-29T16:51:24.932618
- [TGF-beta receptor signaling]: molAOP Builder mapping: medium confidence, causative connection; assessment relationship=causative, basis=likely, specificity=includes, coverage=minor; approved 2026-08-10T10:37:37.298801
- [Lung fibrosis]: molAOP Builder mapping: high confidence, causative connection; assessment relationship=causative, basis=known, specificity=includes, coverage=keysteps; approved 2026-08-10T10:37:44.713444
- [TGF-beta receptor signaling]: molAOP Builder mapping: high confidence, causative connection; assessment relationship=causative, basis=known, specificity=specific, coverage=complete; approved 2026-08-10T10:36:43.726994
- [Lung fibrosis]: molAOP Builder mapping: low confidence, other connection; assessment relationship=bidirectional, basis=likely, specificity=includes, coverage=minor; approved 2026-08-11T11:45:08.475288
- [Hallmark of cancer: metastasis and epithelial-to- mesenchymal transition]: molAOP Builder mapping: high confidence, causative connection; assessment relationship=causative, basis=known, specificity=includes, coverage=keysteps; approved 2026-08-10T10:38:13.632138
- [Type I collagen synthesis in the context of osteogenesis imperfecta]: molAOP Builder mapping: medium confidence, other connection; assessment relationship=bidirectional, basis=likely, specificity=loose, coverage=keysteps; approved 2026-07-29T16:51:24.932694
- [Lung fibrosis]: molAOP Builder mapping: low confidence, causative connection; assessment relationship=causative, basis=possible, specificity=includes, coverage=minor; approved 2026-08-11T11:51:00.958734
References:
- Martens M et al. (2022) Providing Adverse Outcome Pathways from the AOP-Wiki in a Semantic Web Format to Increase Usability and Accessibility of the Content Appl In Vitro Toxicol. PMID 35388368
- Martens M et al. (2018) Introducing WikiPathways as a Data-Source to Support Adverse Outcome Pathways for Regulatory Risk Assessment of Chemicals and Nanomaterials Front Genet. PMID 30622555